MNXR202927: reaction in the MetaNetX namespace

Reaction: NADH (MNXM10) + a short-chain 3-oxoacyl-CoA (MNXM1561344) = a (3S)-3-hydroxyacyl-CoA (MNXM729189) + NAD(+) (MNXM8)
Not balanced or not checked.
Compounds:
- NADH (MNXM10; chebi:57945), C21H27N7O14P2, charge -2, SMILES NC(=O)C1=CN([C@@H]2O[C@H](COP(=O)([O-])OP(=O)([O-])OC[C@H]3O[C@@H](N4C=NC5=C4N=CN=C5N)[C@H](O)[C@@H]3O)[C@@H](O)[C@H]2O)C=CC1
- a short-chain 3-oxoacyl-CoA (MNXM1561344; chebi:229605), C24H33N7O18P3S*, charge -4, SMILES [*]C(=O)CC(=O)SCCNC(=O)CCNC(=O)[C@H](O)C(C)(C)COP(=O)([O-])OP(=O)([O-])OC[C@H]1O[C@@H](N2C=NC3=C2N=CN=C3N)[C@H](O)[C@@H]1OP(=O)([O-])[O-]
- a (3S)-3-hydroxyacyl-CoA (MNXM729189; chebi:57318), C24H35N7O18P3S*, charge -4, SMILES [*][C@H](O)CC(=O)SCCNC(=O)CCNC(=O)[C@H](O)C(C)(C)COP(=O)([O-])OP(=O)([O-])OC[C@H]1O[C@@H](N2C=NC3=C2N=CN=C3N)[C@H](O)[C@@H]1OP(=O)([O-])[O-]
- NAD(+) (MNXM8; chebi:57540), C21H26N7O14P2, charge -1, SMILES NC(=O)C1=CC=C[N+]([C@@H]2O[C@H](COP(=O)([O-])OP(=O)([O-])OC[C@H]3O[C@@H](N4C=NC5=C4N=CN=C5N)[C@H](O)[C@@H]3O)[C@@H](O)[C@H]2O)=C1

The same reaction in each source database:
- Rhea 78923: a short-chain (3S)-3-hydroxyacyl-CoA + NAD(+) = a short-chain 3-oxoacyl-CoA + NADH + H(+)
